Pathway figure: Calcium (Ca2+) regulation in a cell
Paper: The Role of Calcium–Calcineurin–NFAT Signaling Pathway in Health and Autoimmune Diseases. Yune-Jung Park, et al. Front Immunol. 2020;11:195. PMC7075805, F1

Caption: Schematic of calcium (Ca2+) regulation in a cell. Ca2+ entry is controlled by receptor-mediated Ca2+ (ROC) entry, transient receptor potential (TRP) channels, voltage-gated Ca2+ channels (VOCC), and Ca2+ release-activated Ca2+ (CRAC) activated by the STIM1 protein. Ca2+ efflux is mediated by plasma membrane (PM) Ca2+ ATPase (PMCA), Na+/Ca2+ exchanger (NCX), or Na+/Ca2+/K+ exchanger (NCKX). When the Ca2+-mobilizing agonist (e.g., receptor engagement by antigen) binds to ROC, it results in the activation of phospholipase C (PLC). PLC cleaves the phosphatidylinositol-4,5-bisphosphate (PIP2) to generate the following second messengers, inositol-1,4,5-triphosphate (IP3) and diacylglycerol (DAG). IP3 binds to IP3 receptors (IP3Rs) located on the surface of the endoplasmic reticulum (ER) and activates the release of Ca2+. The release of Ca2+ from the ER and sarcoplasmic reticulum (SR) occurs through IP3R. When ER Ca2+ stores are depleted, STIM1 aggregates to the ER–PM junction. STIM1 recruits the Orai1, and then the CRAC channel is activated. Influx of Ca2+ via Orai1 induces the recruitment of TRPC1 from vesicles into the PM. SMOCs, second messenger-operated channels; GP, G proteins.
